Fatty acid biosynthesis in Pseudomonas putida (strain W619)

Class: Lipid metabolism

Member: Acyl carrier protein, gene acpP (PputW619_1526), UniProt B1J4Z1
  Location: Cytoplasm
  Function: Carrier of the growing fatty acid chain in fatty acid biosynthesis.
  Evidence for the pathway: by sequence model
Member: 3-hydroxydecanoyl-[acyl-carrier-protein] dehydratase, gene fabA (PputW619_3497), UniProt B1JAU1, EC 4.2.1.59, 5.3.3.14
  a (3R)-hydroxyacyl-[ACP] = a (2E)-enoyl-[ACP] + H2O [RHEA:13097]
  (3R)-hydroxydecanoyl-[ACP] = (2E)-decenoyl-[ACP] + H2O [RHEA:41860]
  (2E)-decenoyl-[ACP] = (3Z)-decenoyl-[ACP] [RHEA:23568]
  Location: Cytoplasm
  Evidence for the pathway: by sequence model
Member: Enoyl-[acyl-carrier-protein] reductase [NADH], gene fabV (PputW619_0804), UniProt B1J2V6, EC 1.3.1.9
  a 2,3-saturated acyl-[ACP] + NAD(+) = a (2E)-enoyl-[ACP] + NADH + H(+) [RHEA:10240]
  Evidence for the pathway: by sequence model
